Organism: Azotobacter vinelandii (strain DJ / ATCC BAA-1303)

Member: tRNA-cytidine(32) 2-sulfurtransferase, gene ttcA (Avin_33230), UniProt C1DPQ6, EC 2.8.1.-
  cytidine(32) in tRNA + S-sulfanyl-L-cysteinyl-[cysteine desulfurase] + AH2 + ATP => 2-thiocytidine(32) in tRNA + L-cysteinyl-[cysteine desulfurase] + A + AMP + diphosphate + H(+) [RHEA:57048]
  Cofactors: Mg(2+), [4Fe-4S] cluster
  Location: Cytoplasm
  Function: Catalyzes the ATP-dependent 2-thiolation of cytidine in position 32 of tRNA, to form 2-thiocytidine (s(2)C32). The sulfur atoms are provided by the cysteine/cysteine desulfurase (IscS) system.
  Evidence for the pathway: by sequence model

Pathway: tRNA modification in Azotobacter vinelandii (strain DJ / ATCC BAA-1303).
